alpha-L-fucosyl-(1->2)-beta-D-galactosyl-(1->3)-N-acetyl-beta-D-galactosaminyl-(1->4)-[alpha-N-acetylneuraminosyl-(2->8)-alpha-N-acetylneuraminosyl-(2->3)]-beta-D-galactosyl-(1->4)-beta-D-glucosyl-(11')-ceramide
============================================================

SwissLipids class SLM:000501393.
Parent class: Ganglioside
Formula: C58H92N4O43R2
SMILES: [C@@]1(O[C@]([C@@H]([C@H](C1)O)NC(C)=O)([C@@H]([C@@H](CO)O)O)[H])(C([O-])=O)O[C@@H]([C@H]([C@@]2(O[C@](C[C@H](O)[C@H]2NC(=O)C)(C([O-])=O)O[C@H]3[C@H]([C@H](O[C@H]([C@@H]3O)O[C@@H]4[C@H](O[C@H]([C@@H]([C@H]4O)O)OC[C@@H]([C@@H](*)O)NC(=O)*)CO)CO)O[C@H]5[C@@H]([C@H]([C@H]([C@H](O5)CO)O)O[C@@H]6O[C@@H]([C@@H]([C@@H]([C@H]6O[C@@H]7O[C@H]([C@H]([C@H]([C@@H]7O)O)O)C)O)O)CO)NC(C)=O)[H])O)CO
ChEBI: CHEBI:90265
Subclasses: Ganglioside Fuc-GD1b(d18:1(4E)); Ganglioside Fuc-GD1b(d18:0); Ganglioside Fuc-GD1b(t18:0); Ganglioside Fuc-GD1b(d20:0); Ganglioside Fuc-GD1b(d20:1(4E))
PMIDs: 11368156

GDP-beta-L-fucose + β-D-galactosyl-(1→3)-N-acetyl-β-D-galactosaminyl-(1→4)-[α-N-acetylneuraminosyl-(2→8)-α-N-acetylneuraminosyl-(2→3)]-β-D-galactosyl-(1→4)-β-D-glucosyl-(1↔1ʼ)-ceramide => alpha-L-fucosyl-(1->2)-beta-D-galactosyl-(1->3)-N-acetyl-beta-D-galactosaminyl-(1->4)-[alpha-N-acetylneuraminosyl-(2->8)-alpha-N-acetylneuraminosyl-(2->3)]-beta-D-galactosyl-(1->4)-beta-D-glucosyl-(11')-ceramide + H+ + GDP (RHEA:48325), catalysed by Fut2 (Mus musculus)
Proteins acting on it or on its members in Mus musculus (Mouse): Fut2 (Galactoside alpha-(1,2)-fucosyltransferase 2)